One subsystem of iACB23LX: Novel high-quality model of A. baumannii ATCC 17978 (BioModels MODEL2309120001), a genome-scale metabolic model of Acinetobacter baumannii ATCC 17978: 2 reactions and 1 gene.

reaction | equation | compartment | EC | gene rule | PMID
Benzaldehyde dehydrogenase | Benzaldehyde + H2O + Nicotinamide adenine dinucleotide ⇌ Benzoate + 2 H+ + Nicotinamide adenine dinucleotide - reduced | cytosol | 1.2.1.28, 1.2.1.29 | - | -
4-hydroxybenzaldehyde dehydrogenase | 4-Hydroxybenzaldehyde + H2O + Nicotinamide adenine dinucleotide ⇌ 4-Hydroxybenzoate + 2 H+ + Nicotinamide adenine dinucleotide - reduced | cytosol | 1.2.1.28, 1.2.1.64 | YP_001084142.1 | -

Subsystem: Toluene degradation